# SCF(COI1) ubiquitin ligase complex, variant CUL2-RBX1B-ASK4
Organism: Arabidopsis thaliana
Complex Portal accession: CPX-1495
Also called: CRL1 complex; Cullin-RING Ligase 1 complex; Cullin-RING ubiquitin Ligase 1 complex; Cullin-Really Interesting New Gene E3 Ligase 1; Cullin-RING E3 ubiquitin ligase 1; SCF-COI1 ubiquitin-ligase complex
Assembly: Heterotetramer

SCF(COI1) is a member of the SCF (Skp1-Cullin-F-box) E3 ubiquitin ligase family, which catalyse the last step of ubiquitination cascade, promoting transfer of ubiquitin from an E2 enzyme to form a covalent bond with a substrate lysine. It perceives jasmonate signal and degrades Jasmonate ZIM Domain (JAZ) proteins, which repress the transcription factor MYC2 (Q39204) that binds to cis-acting elements of jasmonate response genes.

Properties: CUL2 is rigid and elongated and functions as a scaffold in the complex. ASK4 binds to the N-terminal Cullin repeat region 1 of CUL2 (CR1) and acts as an adapter recruiting the F-box protein COI1 which binds jasmonate and the substrate JAZ proteins. RBX1B binds to the C-terminal cullin-homology domain of CUL2 (CH) and recruits the E2 enzyme. N-terminal tri-helical F-box motif of COI1 binds to ASK4 via its C-terminal horseshoe-shaped solenoid domain formed by 18 tandem leucine-rich repeats (LRR). The top surface of the COI1 LRR domain has three long intra-repeat loops (loop-2, loop-12 and loop-14) that are involved in hormone and polypeptide substrate binding. The short Glu200-Val220 sequence of JAZ family protein TIFY10A (Q9LMA8) functions as the JAZ1 degron. Inositol pentakisphosphate functions as a cofactor of COI1 and potentiates jasmonate perception by the complex.

Gene Ontology: SCF ubiquitin ligase complex (GO:0019005); jasmonic acid mediated signaling pathway (GO:0009867); response to jasmonic acid (GO:0009753)

Components:
- jasmonates (CHEBI:24937), 1 copy
- zinc(2+) (CHEBI:29105), 3 copies
- COI1 (Coronatine-insensitive protein 1, UniProt O04197), 1 copy
- ASK4 (SKP1-like protein 4, UniProt Q9LNT9), 1 copy
- RBX1B (RING-box protein 1b, UniProt Q9M2B0), 1 copy
- CUL2 (Cullin-2, UniProt Q9SRZ0), 1 copy

EC: 2.3.2.27
Evidence: biological system reconstruction evidence based on inference from background scientific knowledge used in manual assertion (ECO:0005547)
References: PMID 21554755, PMID 20927106